Native incision pathway for AP sites generated by OGG1
Giving an Enzyme
Scissors: Serotonin Derivatives as
Potent Organocatalytic Switches for DNA Repair Enzyme OGG1. Marek Varga, et al. J Med Chem. 2025 Oct 15;68(21). PMC12621200, F1

(a) Native incision pathway for AP sites generated by OGG1. (b) β,δ-elimination of AP sites by OGG1 in the presence of TH10785. (c) β-elimination of AP sites by OGG1 in the presence of nucleobase catalysts. (d) This work: β-elimination of AP sites by OGG1 in the presence of serotonin catalysts
